Reactions of EC class 0.0.0 outside named pathways (BKMS-react)

- spontaneous reaction (EC 0.0.0.0): 2,4-dihydroxy-6-[(1E,10S)-10-hydroxy-6-oxoundec-1-en-1-yl]-benzoic acid = (1E,10S)-1-(3,5-dihydroxyphenyl)-10-hydroxy-undec-1-en-6-one + CO2
   note: natural substrates
   ids: BRENDA BR53396